Cohesin (myotic)
Signalling relations curated in SPIKE. Organism: Homo sapiens.

Complex with members: SMC1A, SMC1B, RAD21, STAG1, STAG3, REC8, SMC3, STAG2